MNXR171331: reaction in the MetaNetX namespace

Reaction: N,N',N''-triacetylchitotriose (MNXM729565) + O2 (MNXM735438) = H2O2 (MNXM732620) + N,N',N''-triacetylchitotriono-1,5-lactone (MNXM746986)
Mass and charge balanced.
Compounds:
- N,N',N''-triacetylchitotriose (MNXM729565; chebi:143141), C24H41N3O16, charge 0, SMILES CC(=O)N[C@H]1[C@H](O[C@H]2[C@H](O)[C@@H](NC(C)=O)C(O)O[C@@H]2CO)O[C@H](CO)[C@@H](O[C@@H]2O[C@H](CO)[C@@H](O)[C@H](O)[C@H]2NC(C)=O)[C@@H]1O
- O2 (MNXM735438; chebi:15379), O2, charge 0, SMILES O=O
- H2O2 (MNXM732620; chebi:16240), H2O2, charge 0, SMILES [H]OO[H]
- N,N',N''-triacetylchitotriono-1,5-lactone (MNXM746986; chebi:143144), C24H39N3O16, charge 0, SMILES CC(=O)N[C@H]1[C@H](O[C@H]2[C@H](O)[C@@H](NC(C)=O)C(=O)O[C@@H]2CO)O[C@H](CO)[C@@H](O[C@@H]2O[C@H](CO)[C@@H](O)[C@H](O)[C@H]2NC(C)=O)[C@@H]1O

The same reaction in each source database:
- Rhea 59548: N,N',N''-triacetylchitotriose + O2 = N,N',N''-triacetylchitotriono-1,5-lactone + H2O2
